A compound

## Properties
Formula: KAsF6
Exact mass: 227.8757
Mol weight: 228.01

## Classification
Pesticides > Obsolete pesticides > Herbicides > Others

This compound is Hexaflurate.
KEGG compound C19055
Also called: Potassium hexafluoroarsenate

## Cross-references
CAS: 17029-22-0
PubChem: 124489727
